MMP11 (matrix metallopeptidase 11 (stromelysin 3))
Signalling relations curated in SPIKE. Organism: Homo sapiens.

- Member of: MMPs (family)
- Interacts with: PRPF40A (IP) [PMID 16713569]